EC 2.1.1.60: calmodulin-lysine N-methyltransferase (BRENDA)
Reaction: S-adenosyl-L-methionine + calmodulin L-lysine = S-adenosyl-L-homocysteine + calmodulin N6-methyl-L-lysine
Class: Transferases > Transferring one-carbon groups > Methyltransferases
Synonyms: calmodulin lysine methyl transferase, calmodulin lysine methyltransferase, calmodulin lysine N-methyltransferase, calmodulin methyltransferase, calmodulin N-methyltransferase, calmodulin-lysine N-methyltransferase, CaM KMT, methyltransferase, calmodulin (lysine), S-adenosylmethionine:calmodulin N-methyltransferase (lysine)
BRENDA pathways: carnitine metabolism
KEGG pathways: Lysine degradation

Protein:
- Rattus norvegicus, Ovis aries, Escherichia coli, Paramecium tetraurelia, Homo sapiens [Sitaramayya 1980, Murtaugh 1983, Rowe 1986, Oh 1990, Morino 1987, Han 1997, Pech 1994, Wright 1996, Cobb 2000, Magnani 2010]
- ecotype Co-0; Arabidopsis thaliana [Serre 2020]
- ecotype Col-0; Arabidopsis thaliana [Banerjee 2013]
- Camkmt (Q3U2J5); Mus musculus [Haziza 2015, Magen 2012, Cho 2023]
- CAMKMT (Q7Z624); Homo sapiens [Magen 2012, Magnani 2012]
- Os03g0243800 (Q10P78) (variety Swarna); Oryza sativa Japonica Group [Nandi 2022]

Reaction and mechanism:
- S-adenosyl-L-methionine + calmodulin L-lysine = S-adenosyl-L-homocysteine + calmodulin N6-methyl-L-lysine (Bi Bi sequential mechanism); Rattus norvegicus [Wright 1996]

Natural substrates and products:
- S-adenosyl-L-methionine + calmodulin L-lysine -> S-adenosyl-L-homocysteine + calmodulin N6-methyl-L-lysine; Mus musculus, Homo sapiens [Haziza 2015, Magen 2012, Magnani 2012]
- S-adenosyl-L-methionine + calmodulin L-lysine -> S-adenosyl-L-homocysteine + calmodulin N6-methyl-L-lysine (calmodulin is methylated at Lys315); Arabidopsis thaliana [Serre 2020]
- S-adenosyl-L-methionine + calmodulin L-lysine -> S-adenosyl-L-homocysteine + calmodulin N6-methyl-L-lysine (posttranslational modification of calmodulin); Rattus norvegicus, Ovis aries [Murtaugh 1983, Oh 1990]
- S-adenosyl-L-methionine + calmodulin L-lysine -> S-adenosyl-L-homocysteine + calmodulin N6-methyl-L-lysine (the enzyme transfers three methyl groups to a highly conserved lysyl residue at position 115 in calmodulin); Arabidopsis thaliana [Banerjee 2013]

Substrates and products:
- troponin C has low activity at very high troponin concentration; Rattus norvegicus [Murtaugh 1983]
- S-adenosyl-L-methionine + calmodulin L-lysine -> S-adenosyl-L-homocysteine + calmodulin N6-methyl-L-lysine; Escherichia coli, Mus musculus [Wright 1996, Cho 2023]
- S-adenosyl-L-methionine + calmodulin L-lysine -> S-adenosyl-L-homocysteine + calmodulin N6-methyl-L-lysine (Dictyostelium discoideum calmodulin; product: 3 mol of methyl per mol of calmodulin are incorporated into lysine 115 of des(methyl) calmodulin from Dictyostelium discoideum resulting in formation of 1 mol of trimethyllysine at the site normally methylated); Rattus norvegicus [Rowe 1986]
- S-adenosyl-L-methionine + calmodulin L-lysine -> S-adenosyl-L-homocysteine + calmodulin N6-methyl-L-lysine (Pisum sativum calmodulin); Ovis aries [Oh 1990]
- S-adenosyl-L-methionine + calmodulin L-lysine -> S-adenosyl-L-homocysteine + calmodulin N6-methyl-L-lysine (highly specific); Rattus norvegicus [Murtaugh 1983]
- S-adenosyl-L-methionine + calmodulin L-lysine -> S-adenosyl-L-homocysteine + calmodulin N6-methyl-L-lysine (highly specific; product: 3 mol of methyl per mol of calmodulin are incorporated into lysine 115 of des(methyl) calmodulin from Dictyostelium discoideum resulting in formation of 1 mol of trimethyllysine at the site normally methylated); Rattus norvegicus [Rowe 1986]
- S-adenosyl-L-methionine + calmodulin L-lysine -> S-adenosyl-L-homocysteine + calmodulin N6-methyl-L-lysine (highly specific; product: trimethyllysine calmodulin, major product, + dimethyllysine + monomethyllysine); Rattus norvegicus [Sitaramayya 1980]
- S-adenosyl-L-methionine + calmodulin L-lysine -> S-adenosyl-L-homocysteine + calmodulin N6-methyl-L-lysine (mushroom demthylcalmodulin; product: trimethyllysine calmodulin, major product, + dimethyllysine + monomethyllysine); Rattus norvegicus [Wright 1996]
- S-adenosyl-L-methionine + calmodulin L-lysine -> S-adenosyl-L-homocysteine + calmodulin N6-methyl-L-lysine (octopus calmodulin; product: enzyme methylates a specific lysine residue of octopus calmodulin); Rattus norvegicus [Morino 1987]
- S-adenosyl-L-methionine + calmodulin L-lysine -> S-adenosyl-L-homocysteine + calmodulin N6-methyl-L-lysine (octopus calmodulin; product: formation of epsilon-N-mono-, epsilon-N-di- and epsilon-N-trimethyllysine, the labelled N-methyllysine lies in the 107-126 peptide); Rattus norvegicus [Morino 1987]
- S-adenosyl-L-methionine + calmodulin L-lysine -> S-adenosyl-L-homocysteine + calmodulin N6-methyl-L-lysine (product: trimethyllysine calmodulin, major product, + dimethyllysine + monomethyllysine); Paramecium tetraurelia [Pech 1994]
- S-adenosyl-L-methionine + calmodulin L-lysine-115 -> S-adenosyl-L-homocysteine + calmodulin N6-methyl-L-lysine-115; Homo sapiens, Rattus norvegicus [Magnani 2010]
- S-adenosyl-L-methionine + mushroom demethylcalmodulin -> ?; Rattus norvegicus [Wright 1996]
- S-adenosyl-L-methionine + Octopus calmodulin L-lysine <=> S-adenosyl-L-homocysteine + Octopus calmodulin N6-methyl-L-lysine; Rattus norvegicus [Morino 1987]
- S-adenosyl-L-methionine + VU-1 calmodulin L-lysine <=> S-adenosyl-L-homocysteine + VU-1 calmodulin N6-methyl-L-lysine; Ovis aries [Oh 1990]
- structural requirements of calmodulin; products: (not stated); Escherichia coli [Cobb 2000]

Metals and ions:
- not stimulating: Zn2+; Paramecium tetraurelia [Pech 1994]
- Ca2+ (stimulation); Rattus norvegicus, Paramecium tetraurelia [Morino 1987, Pech 1994]
- Mg2+ (activation); Rattus norvegicus, Paramecium tetraurelia [Murtaugh 1983, Pech 1994]
- Mn2+ (stimulation); Rattus norvegicus, Paramecium tetraurelia [Murtaugh 1983, Morino 1987, Pech 1994]
- Mn2+ (stimulation by divalent cations, Mn2+ giving highest activity); Rattus norvegicus [Sitaramayya 1980]
- Ni2+ (stimulation); Paramecium tetraurelia [Pech 1994]

Activators (+):
- [Thr136]calmodulin (defective in Ca-binding, cannot be methylated by the enzyme); Escherichia coli [Han 1997]
- Ca2+ (stimulation); Rattus norvegicus [Morino 1987]
- Calmodulin; Escherichia coli [Han 1997]
- dithiothreitol (absolute requirement); Paramecium tetraurelia [Pech 1994]
- dithiothreitol (stimulates); Rattus norvegicus [Sitaramayya 1980, Rowe 1986]
- Mg2+; Rattus norvegicus [Murtaugh 1983]
- Mn2+ (stimulation); Rattus norvegicus [Murtaugh 1983, Morino 1987]
- Mn2+ (stimulation by divalent cations, Mn2+ giving highest activity); Rattus norvegicus [Sitaramayya 1980]
- Triton X-100; Rattus norvegicus [Rowe 1986]

Inhibitors (-):
- not inhibitory: sinefungin, tubercidin, calmodulin antagonist W7; Paramecium tetraurelia [Pech 1994]
- Calmidazolium; Paramecium tetraurelia, Rattus norvegicus [Pech 1994, Wright 1996]
- EGTA; Rattus norvegicus [Sitaramayya 1980]
- Mellitin; Paramecium tetraurelia [Pech 1994]
- p-chloromercuriphenylsulfonic acid; Rattus norvegicus [Sitaramayya 1980]
- S-adenosylhomocysteine; Paramecium tetraurelia, Rattus norvegicus [Pech 1994, Wright 1996]
- trimethyllysine calmodulin; Rattus norvegicus [Wright 1996]
- VU-3 Calmodulin; Rattus norvegicus [Wright 1996]
- VU-3 Calmodulin (site-specific mutant of calmodulin, Lys to Arg-115); Ovis aries [Oh 1990]
- VU-4 Calmodulin (site-specific mutant of calmodulin, Lys to Ile-115); Ovis aries [Oh 1990]

Ki:
- 0.00031 mM for trimethyllysine calmodulin; Rattus norvegicus [Wright 1996]
- 0.0004 mM for VU-3 Calmodulin; Rattus norvegicus [Wright 1996]

KM:
- 0.00001 mM for Calmodulin; Rattus norvegicus [Murtaugh 1983]
- 0.00002 mM for Octopus calmodulin; Rattus norvegicus [Morino 1987]
- 0.00005 mM for VU-1 calmodulin; Ovis aries [Oh 1990]
- 0.00023 mM for mushroom demethylcalmodulin; Rattus norvegicus [Wright 1996]
- 0.0008 mM for S-adenosyl-L-methionine; Rattus norvegicus [Morino 1987]
- 0.001 mM for S-adenosyl-L-methionine; Rattus norvegicus, Paramecium tetraurelia [Murtaugh 1983, Pech 1994]
- 0.002 mM for S-adenosyl-L-methionine; Rattus norvegicus [Wright 1996]

Function:
- malfunction (enzyme-deficient mice have deficits in motor learning, complex coordination and learning of aversive stimuli); Mus musculus [Haziza 2015]
- malfunction (the absence of enzyme causes accumulation of hypomethylated calmodulin in 2p21 deletion syndrome patients); Homo sapiens [Magen 2012]
- metabolism (the enzyme is the major methyltransferase of calmodulin in human cells and a Hsp90 client protein); Homo sapiens [Magen 2012]
- physiological function (the enzyme is essential for normal body growth and somatosensory development, as well as for the proper functioning of the adult mouse brain); Mus musculus [Haziza 2015]
- physiological function (the enzyme plays an anti-inflammatory role through restraining caspase-11 non-canonical inflammasome in macrophages); Mus musculus [Cho 2023]

Expression:
- up-regulated (highest transcript expression is revealed in the root tip followed by flower and new leaf, while, the least expression is found in the old leaf); Oryza sativa Japonica Group [Nandi 2022]

Localisation:
- cytoplasm; Mus musculus, Homo sapiens [Magen 2012]
- cytosol; Rattus norvegicus [Sitaramayya 1980, Rowe 1986, Morino 1987]
- Golgi apparatus; Mus musculus [Magen 2012]
- Golgi apparatus (short isoform); Homo sapiens [Magen 2012]
- nucleus; Mus musculus, Homo sapiens [Magen 2012]

Source tissue:
- found at high levels in tissues with high levels of calmodulin, at low levels in tissues with low levels of calmodulin like liver, heart, skeletal muscle; Rattus norvegicus [Rowe 1986]
- brain; Rattus norvegicus, Ovis aries, Mus musculus [Sitaramayya 1980, Murtaugh 1983, Rowe 1986, Oh 1990, Morino 1987, Haziza 2015, Magen 2012]
- flower (highest transcript expression is revealed in the root tip followed by flower and new leaf, while, the least expression is found in the old leaf); Oryza sativa Japonica Group [Nandi 2022]
- HEK-293 cell; Homo sapiens [Magen 2012]
- HeLa cell; Homo sapiens [Magen 2012]
- kidney; Rattus norvegicus, Mus musculus [Rowe 1986, Haziza 2015]
- leaf (highest transcript expression is revealed in the root tip followed by flower and new leaf, while, the least expression is found in the old leaf. Strong OsCaM KMT promoter expression in midribs, stomata, and tip of leaf tissues); Oryza sativa Japonica Group [Nandi 2022]
- liver; Mus musculus [Haziza 2015]
- macrophage; Mus musculus [Cho 2023]
- muscle; Mus musculus [Haziza 2015, Magen 2012]
- root (highest transcript expression is revealed in the root tip followed by flower and new leaf, while, the least expression is found in the old leaf. Strong OsCaM KMT promoter expression in central cylinder as well as tip parts of the primary root and lateral roots); Oryza sativa Japonica Group [Nandi 2022]
- seedling; Arabidopsis thaliana [Banerjee 2013]
- spleen; Rattus norvegicus [Rowe 1986]
- testis; Rattus norvegicus [Rowe 1986, Wright 1996]

Subunits:
- x * 34500, SDS-PAGE; Arabidopsis thaliana [Banerjee 2013]
- x * 36000, SDS-PAGE; Mus musculus, Homo sapiens [Magen 2012]
- monomer (1 * 37000, SDS-PAGE); Paramecium tetraurelia [Pech 1994]

Molecular weight:
- 33000 Da (gel filtration); Paramecium tetraurelia [Pech 1994]
- 34500 Da (x * 34500, SDS-PAGE); Arabidopsis thaliana [Banerjee 2013]
- 36000 Da (x * 36000, SDS-PAGE); Mus musculus, Homo sapiens [Magen 2012]
- 37000 Da (1 * 37000, SDS-PAGE); Paramecium tetraurelia [Pech 1994]
- 55000 Da (gel filtration); Rattus norvegicus [Rowe 1986]
- 57000 Da (gel filtration); Rattus norvegicus [Morino 1987]
- 65000 Da (gel filtration); Rattus norvegicus [Murtaugh 1983]

pH optimum:
- pH 8.0, 7.8 or 6.0 depending on assay method; Rattus norvegicus [Sitaramayya 1980]
- 7.5; Paramecium tetraurelia [Pech 1994]
- 7.5-8.5; Rattus norvegicus [Morino 1987]
- 8; Rattus norvegicus [Murtaugh 1983]

Stability:
- Triton stabilizes during purification; Rattus norvegicus [Rowe 1986]

Storage:
- -20°C; Rattus norvegicus [Murtaugh 1983]
- -20°C, up to 2 weeks; Rattus norvegicus [Rowe 1986]

Cloning:
- expressed in Arabidopsis thaliana OX-1 and OX-7 strains in root tips, floral buds, stamens, apical meristems, and germinating seeds; Arabidopsis thaliana [Banerjee 2013]
- expressed in COS-7 cells; Homo sapiens [Magen 2012]
- expressed in Escherichia coli; Homo sapiens, Rattus norvegicus [Magnani 2010]
- expressed in Escherichia coli BL21(DE3)-star-RIL cells; Homo sapiens [Magnani 2012]

Purification:
- partial; Rattus norvegicus [Sitaramayya 1980, Murtaugh 1983]

Names used:
- calmodulin lysine methyl transferase; Mus musculus [Haziza 2015]
- calmodulin lysine methyltransferase; Homo sapiens, Arabidopsis thaliana [Magnani 2012, Serre 2020]
- calmodulin methyltransferase; Mus musculus, Homo sapiens [Magen 2012]
- calmodulin N-methyltransferase; Arabidopsis thaliana [Banerjee 2013]
- calmodulin-lysine N-methyltransferase; Homo sapiens, Rattus norvegicus [Magnani 2010]
- CaM KMT; Arabidopsis thaliana, Mus musculus, Homo sapiens [Banerjee 2013, Haziza 2015, Magen 2012, Magnani 2012]
- CaM KMT (previously C2orf34); Homo sapiens [Magen 2012]
- CaM Lys methyltransferase; Arabidopsis thaliana [Serre 2020]
- CaM-lysine N-methyltransferase; Mus musculus [Cho 2023]
- CaMKMT; Arabidopsis thaliana, Mus musculus [Serre 2020, Cho 2023]
- OsCaM KMT; Oryza sativa Japonica Group [Nandi 2022]

References:
[Sitaramayya 1980] Sitaramayya, A.; Wright, L.S.; Siegel, F.L. Enzymatic methylation of calmodulin in rat brain cytosol (1980), J. Biol. Chem., 255, 8894-8900.
[Murtaugh 1983] Murtaugh, T.J.; Rowe, P.M.; Vincent, P.L.; Wright, L.S.; Siegel, F.L. Posttranslational modification of calmodulin (1983), Methods Enzymol., 102, 158-170.
[Rowe 1986] Rowe, P.M.; Wright, L.S.; Siegel, F.L. Calmodulin N-methyltransferase. Partial purification and characterization (1986), J. Biol. Chem., 261, 7060-7069.
[Oh 1990] Oh, S.H.; Roberts, D.M. Analysis of the state of posttranslational calmodulin methylation in developing pea plants (1990), Plant Physiol., 93, 880-887.
[Morino 1987] Morino, H.; Kawamoto, T.; Miyake, M.; Kakimoto, Y. Purification and properties of calmodulin-lysine N-methyltransferase from rat brain cytosol (1987), J. Neurochem., 48, 1201-1208.
[Han 1997] Han, C.H.; Roberts, D.M. Altered methylation substrate kinetics and calcium binding of a calmodulin with a Val136->Thr substitution (1997), Eur. J. Biochem., 244, 904-912.
[Pech 1994] Pech, L.L.; Nelson, D.L. Purification and characterization of calmodulin (lysine 115) N-methyltransferase from Paramecium tetraurelia (1994), Biochim. Biophys. Acta, 1199, 183-194.
[Wright 1996] Wright, L.S.; Bertics, P.J.; Siegel, F.L. Calmodulin N-methyltransferase. Kinetics, mechanism, and inhibitors (1996), J. Biol. Chem., 271, 12737-12743.
[Cobb 2000] Cobb, J.A.; Roberts, D.M. Structural requirements for N-trimethylation of lysine 115 of calmodulin (2000), J. Biol. Chem., 275, 18969-18975.
[Magnani 2010] Magnani, R.; Dirk, L.M.; Trievel, R.C.; Houtz, R.L. Calmodulin methyltransferase is an evolutionarily conserved enzyme that trimethylates Lys-115 in calmodulin (2010), Nat. Commun., 1, 43.
[Banerjee 2013] Banerjee, J.; Magnani, R.; Nair, M.; Dirk, L.M.; DeBolt, S.; Maiti, I.B.; Houtz, R.L. Calmodulin-mediated signal transduction pathways in Arabidopsis are fine-tuned by methylation (2013), Plant Cell, 25, 4493-4511.
[Haziza 2015] Haziza, S.; Magnani, R.; Lan, D.; Keinan, O.; Saada, A.; Hershkovitz, E.; Yanay, N.; Cohen, Y.; Nevo, Y.; Houtz, R.L.; Sheffield, V.C.; Golan, H.; Parvari, R. Calmodulin methyltransferase is required for growth, muscle strength, somatosensory development and brain function (2015), PLoS Genet., 11, e1005388.
[Magen 2012] Magen, S.; Magnani, R.; Haziza, S.; Hershkovitz, E.; Houtz, R.; Cambi, F.; Parvari, R. Human calmodulin methyltransferase: expression, activity on calmodulin, and Hsp90 dependence (2012), PLoS ONE, 7, e52425.
[Magnani 2012] Magnani, R.; Chaffin, B.; Dick, E.; Bricken, M.L.; Houtz, R.L.; Bradley, L.H. Utilization of a calmodulin lysine methyltransferase co-expression system for the generation of a combinatorial library of post-translationally modified proteins (2012), Protein Expr. Purif., 86, 83-88.
[Serre 2020] Serre, N.B.C.; Sarthou, M.; Gigarel, O.; Figuet, S.; Corso, M.; Choulet, J.; Rofidal, V.; Alban, C.; Santoni, V.; Bourguignon, J.; Verbruggen, N.; Ravanel, S. Protein lysine methylation contributes to modulating the response of sensitive and tolerant Arabidopsis species to cadmium stress (2020), Plant Cell Environ., 43, 760-774 .
[Cho 2023] Cho, H.J.; Lee, D.J.; Yi, Y.S. Anti-inflammatory activity of calmodulin-lysine N-methyltransferase through suppressing the caspase-11 non-canonical inflammasome (2023), Immunobiology, 228, 152758.
[Nandi 2022] Nandi, D.; Gain, H.; Paul, S.; Mitra, A.; Banerjee, J. Bioinformatics analyses of rice calmodulin-lysine N-methyltransferases gene (OsCaM KMT) and characterization of its promoter from Oryza sativa L. sub sp. indica through transgenic approach (2022), South Afr. J. Bot., 150, 873-885.